A drug group

## Class
  Antineoplastic

This drug group is Triazole antineoplastic.
KEGG drug group DG01524

## Members
  D00960  Anastrozole (JP18/USP/INN)  <JP/US>
  D00964  Letrozole (JAN/USP/INN)  <JP/US>
  D03786  Vorozole (USAN/INN)
